A drug

Properties
Formula: C13H16ClNO. HCl
Exact mass: 273.0687
Mol weight: 274.18

Efficacy
Anesthetic (intravenous), NMDA receptor antagonist

Pathways of the targets
Calcium signaling pathway (hsa04020)
Neuroactive ligand-receptor interaction (hsa04080)
Glutamatergic synapse (hsa04724)

Class
Neuropsychiatric agent
DG02030  Anesthetics
DG02027  General anesthetics
DG01498  NMDA receptor antagonist

This drug is Ketamine hydrochloride (JP18/USP).
KEGG drug D00711
Also called: Ketalar (TN)

Classification
Anatomical Therapeutic Chemical (ATC) classification > N NERVOUS SYSTEM > N01 ANESTHETICS > N01A ANESTHETICS, GENERAL > N01AX Other general anesthetics > N01AX03 Ketamine
Therapeutic category of drugs in Japan > 1  Agents affecting nervous system and sensory organs > 11  Agents affecting central nervous system > 111  General anesthetics > 1119  Others
Drug groups > Neuropsychiatric agent > DG02030  Anesthetics > DG02027  General anesthetics > DG00796  Ketamine
Drug groups > Neuropsychiatric agent > DG01498  NMDA receptor antagonist > DG00796  Ketamine
Target-based classification of drugs > Ion channels > Ligand-gated ion channels > Glutamate (ionotropic), NMDA > GRIN (NMDAR)
Drugs listed in the Japanese Pharmacopoeia > Chemicals

Comment
Phencyclidine derivative
Same as: C07843
Therapeutic category: 1119
ATC code: N01AX03
Chemical structure group: DG00796
Product (DG00796): D00711<JP/US>

Cross-references
CAS: 1867-66-9
PubChem: 7847776
LigandBox: D00711
NIKKAJI: J330.890A
